PMVK, phosphomevalonate kinase (Homo sapiens)

Lipid-related gene in the LIPID MAPS Proteome Database (LMP000534). Gene ID 10654. UniProt Q15126.

Synonyms: HUMPMKI; PMK; PMKA; PMKASE
Alternate names: phosphomevalonate kinase; hPMK
Map Location: 1q22
EC Number: 2.7.4.2
Summary: This gene encodes a peroxisomal enzyme that catalyzes the conversion of mevalonate 5-phosphate into mevalonate 5-diphosphate, the fifth reaction of the cholesterol biosynthetic pathway. Studies in rat show that the message level and the enzyme activity of this protein is regulated by sterol, and that this regulation is coordinated with 3-hydroxy-3-methylglutaryl coenzyme A reductase, the rate-limiting enzyme of cholesterol biosynthesis. [provided by RefSeq, Sep 2011]
Biophysicochemical Properties: Kinetic parameters: KM=25 uM for (R)-5-phosphomevalonate ; KM=0.26 mM for ATP {ECO
Catalytic Activity: ATP + (R)-5-phosphomevalonate = ADP + (R)-5- diphosphomevalonate.
Induction: By sterol.
Pathway: Isoprenoid biosynthesis; isopentenyl diphosphate biosynthesis via mevalonate pathway; isopentenyl diphosphate from (R)-mevalonate: step 2/3.
Subcellular Location: Peroxisome .
Subunit: Monomer.
Tissue Specificity: Heart, liver, skeletal muscle, kidney, and pancreas. Lower level in brain, placenta and lung.
KEGG pathways: Peroxisome; Terpenoid backbone biosynthesis
Reactome pathways: Activation of gene expression by SREBF (SREBP)
GO function: ATP binding (IDA); phosphomevalonate kinase activity (IDA)
GO process: cholesterol biosynthetic process (IDA); isopentenyl diphosphate biosynthetic process, mevalonate pathway (IEA); response to cholesterol (IEP); small molecule metabolic process (TAS); sterol biosynthetic process (IDA)
GO component: cytosol (IDA); extracellular vesicular exosome (IDA); membrane (IDA); peroxisome (IDA)
Domains: Higher eukaryotic phosphomevalonate kinase; P-loop containing nucleoside triphosphate hydrolase